Organism: Homo sapiens

Regulation collected from pathway and interaction resources:
Binding partners, no direction known: FASLG [InnateDB, SPIKE; PMID 24291222, 19807924]; SOS1 [HPRD, SPIKE; PMID 14679214, 17145710]; SOS2 [HPRD, SPIKE; PMID 14679214, 17145710]

Intercellular roles and location: intracellular, plasma membrane

Target: SNX18
Identifier: Q96RF0
Protein name: Sorting nexin-18